# References for The Heteromeric Odorant Receptor Channel (HORC) Family (TC 1.A.69)

Benton, R. and N.J. Himmel. (2023). Structural screens identify candidate human homologs of insect chemoreceptors and cryptic gustatory receptor-like proteins. Elife 12:. [Epub: Ahead of Print]
Bhatla, N. and H.R. Horvitz. (2015). Light and hydrogen peroxide inhibit C. elegans Feeding through gustatory receptor orthologs and pharyngeal neurons. Neuron. 85: 804-818.
Carraher C., Dalziel J., Jordan MD., Christie DL., Newcomb RD. and Kralicek AV. (2015). Towards an understanding of the structural basis for insect olfaction by odorant receptors. Insect Biochem Mol Biol. 66:31-41.
Carraher, C., A. Authier, B. Steinwender, and R.D. Newcomb. (2012). Sequence Comparisons of Odorant Receptors among Tortricid Moths Reveal Different Rates of Molecular Evolution among Family Members. PLoS One 7: e38391.
Carraher, C., A.R. Nazmi, R.D. Newcomb, and A. Kralicek. (2013). Recombinant expression, detergent solubilisation and purification of insect odorant receptor subunits. Protein Expr Purif 90: 160-169.
David, O.G., K.M. Sanchez, A.V. Arce, A.L. Costa-da-Silva, A.J. Bellantuono, and M. DeGennaro. (2023). Fertility decline in female mosquitoes is regulated by the olfactory co-receptor. iScience 26: 106883.
De Magalhaes Filho, C.D., B. Henriquez, N.E. Seah, R.M. Evans, L.R. Lapierre, and A. Dillin. (2018). Visible light reduces C. elegans longevity. Nat Commun 9: 927.
Del Mármol, J., M.A. Yedlin, and V. Ruta. (2021). The structural basis of odorant recognition in insect olfactory receptors. Nature. [Epub: Ahead of Print]
Edwards, S.L., N.K. Charlie, M.C. Milfort, B.S. Brown, C.N. Gravlin, J.E. Knecht, and K.G. Miller. (2008). A novel molecular solution for ultraviolet light detection in Caenorhabditis elegans. PLoS Biol 6: e198.
Frank, H.M., S. Walujkar, R.M. Walsh, Jr, W.J. Laursen, D.L. Theobald, P.A. Garrity, and R. Gaudet. (2023). Structure of an insect gustatory receptor. bioRxiv.
Ghosh, D.D., D. Lee, X. Jin, H.R. Horvitz, and M.N. Nitabach. (2021). discriminates colors to guide foraging. Science 371: 1059-1063.
Gong, J., Y. Yuan, A. Ward, L. Kang, B. Zhang, Z. Wu, J. Peng, Z. Feng, J. Liu, and X.Z.S. Xu. (2016). The C. elegans Taste Receptor Homolog LITE-1 Is a Photoreceptor. Cell 167: 1252-1263.e10.
Goya, M.E., A. Romanowski, C.S. Caldart, C.Y. Bénard, and D.A. Golombek. (2016). Circadian rhythms identified in Caenorhabditis elegans by in vivo long-term monitoring of a bioluminescent reporter. Proc. Natl. Acad. Sci. USA 113: E7837-E7845.
Harini, K. and R. Sowdhamini. (2012). Molecular Modelling of Oligomeric States of DmOR83b, an Olfactory Receptor in D. Melanogaster. Bioinform Biol Insights 6: 33-47.
Jacquin-Joly, E. and C. Merlin. (2004). Insect olfactory receptors: contributions of molecular biology to chemical ecology. J Chem Ecol 30: 2359-2397.
Lin, J.Y., Z. Yang, C. Yang, J.X. Du, F. Yang, J. Cheng, W. Pan, S.J. Zhang, X. Yan, J. Wang, J. Wang, L. Tie, X. Yu, X. Chen, and J.P. Sun. (2021). An ionic lock and a hydrophobic zipper mediate the coupling between an insect pheromone receptor BmOR3 and downstream effectors. J. Biol. Chem. 297: 101160. [Epub: Ahead of Print]
Liu, J., A. Ward, J. Gao, Y. Dong, N. Nishio, H. Inada, L. Kang, Y. Yu, D. Ma, T. Xu, I. Mori, Z. Xie, and X.Z. Xu. (2010). C. elegans phototransduction requires a G protein-dependent cGMP pathway and a taste receptor homolog. Nat Neurosci 13: 715-722.
Ma, D., M. Hu, X. Yang, Q. Liu, F. Ye, W. Cai, Y. Wang, X. Xu, S. Chang, R. Wang, W. Yang, S. Ye, N. Su, M. Fan, H. Xu, and J. Guo. (2024). Structural basis for sugar perception by gustatory receptors. Science 383: eadj2609.
Mang, D., M. Shu, S. Tanaka, S. Nagata, T. Takada, H. Endo, S. Kikuta, H. Tabunoki, K. Iwabuchi, and R. Sato. (2016). Expression of the fructose receptor BmGr9 and its involvement in the promotion of feeding, suggested by its co-expression with neuropeptide F1 in Bombyx mori. Insect Biochem Mol Biol 75: 58-69. [Epub: Ahead of Print]
McBride, C.S., F. Baier, A.B. Omondi, S.A. Spitzer, J. Lutomiah, R. Sang, R. Ignell, and L.B. Vosshall. (2014). Evolution of mosquito preference for humans linked to an odorant receptor. Nature 515: 222-227.
Miura, N., T. Nakagawa, K. Touhara, and Y. Ishikawa. (2010). Broadly and narrowly tuned odorant receptors are involved in female sex pheromone reception in Ostrinia moths. Insect Biochem Mol Biol 40: 64-73.
Miyamoto, T., J. Slone, X. Song, and H. Amrein. (2012). A fructose receptor functions as a nutrient sensor in the Drosophila brain. Cell 151: 1113-1125.
Morinaga, S., K. Nagata, S. Ihara, T. Yumita, Y. Niimura, K. Sato, and K. Touhara. (2022). Structural model for ligand binding and channel opening of an insect gustatory receptor. J. Biol. Chem. 102573. [Epub: Ahead of Print]
Mukunda, L., S. Lavista-Llanos, B.S. Hansson, and D. Wicher. (2014). Dimerisation of the Drosophila odorant coreceptor Orco. Front Cell Neurosci 8: 261.
Nakagawa, T., M. Pellegrino, K. Sato, L.B. Vosshall, and K. Touhara. (2012). Amino acid residues contributing to function of the heteromeric insect olfactory receptor complex. PLoS One 7: e32372.
Nichols, A.S. and C.W. Luetje. (2010). Transmembrane segment 3 of Drosophila melanogaster odorant receptor subunit 85b contributes to ligand-receptor interactions. J. Biol. Chem. 285: 11854-11862.
Ramdya, P. and R. Benton. (2010). Evolving olfactory systems on the fly. Trends Genet. 26: 307-316.
Sang, J., S. Rimal, and Y. Lee. (2019). is necessary for avoiding saponin in. EMBO Rep 20:.
Sato, K., K. Tanaka, and K. Touhara. (2011). Sugar-regulated cation channel formed by an insect gustatory receptor. Proc. Natl. Acad. Sci. USA 108: 11680-11685.
Sato, K., M. Pellegrino, T. Nakagawa, T. Nakagawa, L.B. Vosshall, and K. Touhara. (2008). Insect olfactory receptors are heteromeric ligand-gated ion channels. Nature. 452: 1002-1006.
Stensmyr, M.C., H.K. Dweck, A. Farhan, I. Ibba, A. Strutz, L. Mukunda, J. Linz, V. Grabe, K. Steck, S. Lavista-Llanos, D. Wicher, S. Sachse, M. Knaden, P.G. Becher, Y. Seki, and B.S. Hansson. (2012). A conserved dedicated olfactory circuit for detecting harmful microbes in Drosophila. Cell 151: 1345-1357.
Tewari, J. and H. Matsunami. (2023). Measuring Cell Surface Expression of Odorant Receptors via Flow Cytometry. Methods Mol Biol 2710: 99-109.
Thorne, N. and H. Amrein. (2008). Atypical expression of Drosophila gustatory receptor genes in sensory and central neurons. J Comp Neurol 506: 548-568.
Thorne, N., C. Chromey, S. Bray, and H. Amrein. (2004). Taste perception and coding in Drosophila. Curr. Biol. 14: 1065-1079.
Tiwari, V. and R. Sowdhamini. (2023). Structure modelling of odorant receptor from and identification of potential repellent molecules. Comput Struct Biotechnol J 21: 2204-2214.
Touhara, K. (2009). Insect olfactory receptor complex functions as a ligand-gated ionotropic channel. Ann. N.Y. Acad. Sci. 1170: 177-180.
Ueno, K., M. Ohta, H. Morita, Y. Mikuni, S. Nakajima, K. Yamamoto, and K. Isono. (2001). Trehalose sensitivity in Drosophila correlates with mutations in and expression of the gustatory receptor gene Gr5a. Curr. Biol. 11: 1451-1455.
Wicher, D. (2015). Olfactory signaling in insects. Prog Mol Biol Transl Sci 130: 37-54.
Wicher, D., R. Schäfer, R. Bauernfeind, M.C. Stensmyr, R. Heller, S.H. Heinemann, and B.S. Hansson. (2008). Drosophila odorant receptors are both ligand-gated and cyclic-nucleotide-activated cation channels. Nature. 452: 1007-1011.
Yan, H., S. Jafari, G. Pask, X. Zhou, D. Reinberg, and C. Desplan. (2020). Evolution, developmental expression and function of odorant receptors in insects. J Exp Biol 223:.